Furfural degradation pathway (EAWAG Biocatalysis/Biodegradation Database)

Furfural Pathway Map
Furfural is a compound that results from the production of juices and wines and as a byproduct in the degradation of biomass (Boopathy, 2002 and Rivard, 1991). Furfural can contaminate the product streams of lignocellulose breakdown in production of sugar from biomass. This contaminant inhibits the fermentation of glucose, and thus prevents efficient formation of the product. Methanococcus sp. B can anaerobically degrade 2-methylfurfural and 5-methylfurfural to furfural and methane (Boopathy, 1996). Understanding biodegradation for this compound is important for remediation of paper mill and oatmeal processing effluents, as well as the development of renewable energy sources (Rivard, 1991).
Some methanogenic bacteria can degrade furfural to methane and carbon dioxide. Desulfovibrio sp. F-1 anaerobically degrades furfural to acetate (not shown in pathway) (Brune, 1983). Furfural can be converted by E. coli LYO1, yeast and methanogens to furfuroyl alcohol, which does not inhibit the production of glucose (Belay et al., 1997 and Gutierrez et al., 2006). Oxidation of the alcohol yields furfural. Furfural is also degraded to 2-oxoglutaric acid (alpha keto-glutarate) via an activating CoA ester in Pseudomonas putida Fu1 (Brune, 1983 and Rivard, 1991).
Pseudomonas putida aerobically degrades furfural to produce 2-oxoglutarate. The aldehyde is oxidized to 2-furoate, and subsequent activation via the attachment of a CoA group results in hydroxylation. Tautomerization followed by a lactone hydrolysis results in 2-oxoglutarate (Koenig et. al, 1990).
Organisms known to start this pathway: Pseudomonas putida Fu1.

Reactions in order from the starting compound:
1. aldehyde oxidase (EC 1.2.3.1): Furfural + H2O + O2 => 2-Furoate + H2O2; rule bt0003: Aldehyde to Carboxylate; reference: Koenig K, Andreesen JR. J Bacteriol (1990) 172(10): 5999-6009.
2. furfural reductase (EC 1.1.1.-): Furfural + NADPH + H+ => Furfuryl alcohol + NADP+; reference: Gutierrez T, Ingram LO, Preston JF. J Biotechnol (2006) 121(2): 154-64.
3. 2-furoyl-CoA synthetase (EC 6.2.1.31): 2-Furoate + ATP + CoASH => 2-Furoyl-CoA + AMP + PPi; reference: Koenig K, Andreesen JR. Appl Environ Microbiol (1989) 55(7): 1829-1834.
4. furfuryl alcohol dehydrogenase (EC 1.1.1.-): Furfuryl alcohol + NAD+ => Furfural + NADH + H+; rule bt0001: primary Alcohol to Aldehyde; reference: Gutierrez T, Ingram LO, Preston JF. J Biotechnol (2006) 121(2): 154-64.
5. 2-furoyl-CoA dehydrogenase (EC 1.3.99.8): 2-Furoyl-CoA + ACCox + H2O => 5-Hydroxy-2-furoyl-CoA + ACCred; rule bt0375: 1-unsubstituted Furan derivative to 1-Hydroxyfuran derivative; reference: Koenig K, Andreesen JR. Appl Environ Microbiol (1989) 55(7): 1829-34.
6. 5-oxo-dihydro-2-furoyl-CoA hydrolase (EC 3.1.1.-): 5-Hydroxy-2-furoyl-CoA + H2O => 2-Oxoglutaryl-CoA; via [2-Oxoglutaryl-CoA (enol)]; rule bt0376: 1-Hydroxyfuran derivative to 4-Oxopentanoate derivative; reference: Koenig K, Andreesen JR. J Bacteriol (1990) 172(10): 5999-6009.

Text map:
                                          Furfural <---------------+
                                             |                     |
                                             |                     |
                                             |                     |
           Pseudomonas putida Fu1            |                     | furfuryl
                     +-----------------------+-------------------+ | alcohol
                     |                                           | | dehydrogenase
                     | aldehyde                         furfural | |
                     | oxidase                         reductase | |
                     |                                           | |
                     v                                           v |
                 2-Furoate                                Furfuryl alcohol
                     |
                     |
                     | 2-furoyl-CoA
                     | synthetase
                     |
                     v
                2-Furoyl-CoA
                     |
                     |
                     | 2-furoyl-CoA
                     | dehydrogenase
                     |
                     v
           5-Hydroxy-2-furoyl-CoA
                     |
                     |
                     | 5-oxo-dihydro-
                     | 2-furoyl-CoA
                     | hydrolase
                     |
                     v
             2-Oxoglutaryl-CoA
                     |
                     |
                     |
                     |
                     v
                  to the
          Thiophene-2-carboxylate
                  Pathway